# ILF3-NR5A2-PPARA-PRMT1 complex

Organism: Homo sapiens
Source: CORUM
Cell line: HEK293 cells
Purification: chromatin immunoprecipitation assay
Reference: PMID 21554248

ILF3 functions as a novel NR5A2 (LRH-1) co-activator by acting synergistically with PRMT1 and PPARA (PGC-1alpha), thereby promoting LRH-1-dependent gene expression. LRH-1 regulates the expression of its target genes, which are involved in bile acid and cholesterol homoeostasis.

Subunits (4):
- ILF3 (interleukin enhancer binding factor 3): Interleukin enhancer-binding factor 3
- NR5A2 (nuclear receptor subfamily 5 group A member 2): Nuclear receptor subfamily 5 group A member 2
- PPARA (peroxisome proliferator activated receptor alpha): Peroxisome proliferator-activated receptor alpha
- PRMT1 (protein arginine methyltransferase 1): Protein arginine N-methyltransferase 1

Functions: regulation of DNA-templated transcription; cholesterol biosynthetic process; bile acid biosynthetic process
